Kinetic measurements of one enzymatic reaction
Escherichia coli: Hexosyltransferases (EC 2.4.1).
  - forward direction; pH 8.5, 37 °C; concentration(GDPcolitose) 0 to 0.0004 M, Km(GDPcolitose) 1e-05 M

Reaction: Lipopolysaccharide + GDPcolitose <-> GDP + Colitosyllipopolysaccharide (SABIO-RK)
MetaNetX Reaction: MNXR129670